Relationship of alcohol synthesis and NADH/NADPH regenerations
Enhanced direct fermentation of cassava to butanol by Clostridium species strain BOH3 in cofactor-mediated medium. Tinggang Li, et al. Biotechnol Biofuels. 2015;8:166. PMC4603972, F4

Relationship of alcohol synthesis and NADH/NADPH regenerations. The de novo biosynthesis of NADH/NADPH starts at l-tryptophan and then NADH/NADPH goes to butanol pathway via NADPH/NADH circle while NAD+/NADP+ are generated; beside complement of NADH/NADPH from de novo synthesis, NAD+/NADP+ in active cells goes back to NADPH/NADH to regenerate its reducing form. nicotinic acid mononucleotide (NaMN); nicotinic acid adenine dinucleotide (NaAD); nicotinamide adenine dinucleotide (NAD+); nicotinamide adenine dinucleotide hydrogen (NADH); nicotinamide adenine dinucleotide phosphate (NADP+); nicotinamide adenine dinucleotide phosphate hydrogen (NADPH); alcohol/aldehyde dehydrogenase (AAD); butanol dehydrogenase I (BDHA); butanol dehydrogenase II (BDHB)
